A drug

Properties:
Component: Follitropin alfa (genetical recombination), Lutropin alfa

Efficacy:
Ovulation inducing agent

The drug described above: Follitropin alfa and lutropin alfa
KEGG drug D10848
Also called: Pergoveris (TN)

Classification:
Anatomical Therapeutic Chemical (ATC) classification > G GENITO URINARY SYSTEM AND SEX HORMONES > G03 SEX HORMONES AND MODULATORS OF THE GENITAL SYSTEM > G03G GONADOTROPINS AND OTHER OVULATION STIMULANTS > G03GA Gonadotropins > G03GA30 Combinations
USP drug classification > Infertility Agents > Follicle Stimulating Hormone/ Luteinizing Hormone
New drug approvals in Europe [br08329.html] > European public assessment reports (EPAR) authorised medicine

Comment:
ATC code: G03GA30

Cross-references:
PubChem: 319902648
